Reaction: Ajmaline (MNXM733616) = norajmaline (MNXM733800)
Not balanced or not checked.

The same reaction in each source database:
- ModelSEED: Norajmaline = Ajmaline

Names: RXN-8221.c

Source identifiers: ModelSEED rxn24703
MetaNetX MNXR177127
